Reaction: NAD+ + H2O + 3-Methylbutanal <-> NADH + H+ + Isovaleric acid (SABIO-RK)
MetaNetX Reaction: MNXR141429

Equus caballus: aldehyde dehydrogenase (NAD+) (EC 1.2.1.3), ALDH2 (P12762). Source: Horse liver aldehyde dehydrogenase. Purification and characterization of two isozymes (PMID 1244351).
  NAD+ + 3-Methylbutanal + H2O => NADH + H+ + Isovaleric acid; tissue liver; rate law Michaelis-Menten; recombinant; pH 7, 25 °C; Km(3-Methylbutanal) 5e-07 M, Vmax 2.383e-06 mol s^-1 g^-1, concentration(3-Methylbutanal) 0.001 M, concentration(NAD+) 0.001 M
  NAD+ + 3-Methylbutanal + H2O => H+ + Isovaleric acid + NADH; tissue liver; rate law Michaelis-Menten; recombinant; pH 7, 25 °C; concentration(3-Methylbutanal) 0.001 M, concentration(NAD+) 0.001 M, Vmax 3.5e-06 mol s^-1 g^-1, Km(3-Methylbutanal) 0 to 1e-07 M
Escherichia coli: aminobutyraldehyde dehydrogenase (EC 1.2.1.19), patD (P77674). Source: Crystal structure and kinetics identify Escherichia coli YdcW gene product as a medium-chain aldehyde dehydrogenase (PMID 15381418).
  H2O + NAD+ + 3-Methylbutanal => Isovaleric acid + NADH + H+; recombinant; pH 7.7, 22 °C; concentration(3-Methylbutanal) 0 to 0.1 M, concentration(NAD+) 0.0005 M, Vmax/Km(3-Methylbutanal) 1167 M^-1 s^-1, Vmax 0.2333 ± 0.008333 s^-1, Km(3-Methylbutanal) 0.0002 ± 5e-05 M, concentration(unknown compound) 5e-07 to 1e-06 M
  3-Methylbutanal + H2O + NAD+ => NADH + Isovaleric acid + H+; recombinant; pH 7.7, 22 °C; concentration(unknown compound) 5e-07 to 1e-06 M, concentration(NAD+) 0.0005 M, concentration(3-Methylbutanal) 0 to 0.1 M, Vmax 0.15 ± 0.006667 s^-1, Km(3-Methylbutanal) 0.0007 ± 0.0001 M
  NAD+ + 3-Methylbutanal + H2O => NADH + Isovaleric acid + H+; recombinant; pH 7.7, 22 °C; concentration(3-Methylbutanal) 0 to 0.1 M, Km(3-Methylbutanal) 0.00095 ± 3e-05 M, concentration(unknown compound) 5e-07 to 1e-06 M, concentration(NAD+) 0.0005 M, Vmax 0.1833 ± 0.003333 s^-1
  H2O + NAD+ + 3-Methylbutanal => Isovaleric acid + H+ + NADH; recombinant; pH 7.7, 22 °C; concentration(unknown compound) 5e-07 to 1e-06 M, concentration(3-Methylbutanal) 0.005 M, concentration(NAD+) 0 to 0.001 M, Km(NAD+) 4e-06 ± 4e-06 M, Vmax 0.1083 ± 0.003333 s^-1